Organism: Mycoplasmoides genitalium (strain ATCC 33530 / DSM 19775 / NCTC 10195 / G37) (Mycoplasma genitalium)

Sub-pathway: D-glyceraldehyde 3-phosphate and acetaldehyde from 2-deoxy-alpha-D-ribose 1-phosphate
Step 2 of 2: Deoxyribose-phosphate aldolase, gene deoC (MG050), UniProt P47296, EC 4.1.2.4
  2-deoxy-D-ribose 5-phosphate = D-glyceraldehyde 3-phosphate + acetaldehyde [RHEA:12821]
  Location: Cytoplasm
  Function: Catalyzes a reversible aldol reaction between acetaldehyde and D-glyceraldehyde 3-phosphate to generate 2-deoxy-D-ribose 5-phosphate.
  Evidence for the pathway: by sequence model

Pathway: 2-deoxy-D-ribose 1-phosphate degradation (carbohydrate degradation) in Mycoplasmoides genitalium (strain ATCC 33530 / DSM 19775 / NCTC 10195 / G37) (Mycoplasma genitalium).
